Can cilia provide an entry gateway for SARS-CoV-2 to human ciliated cells?
Can cilia provide an entry gateway for SARS-CoV-2 to human ciliated cells?. Raghad Buqaileh, et al. Physiol Genomics. 2021 Jun 1;53(6):249-258. PMC8213509, F2

General depiction of coronavirus life cycle. The steps in the coronavirus lifecycle are 1) binding of the virion to the cell via the S1 spike protein receptor interaction; 2) proteolytic cleavage of S protein into S1 and S2, followed by fusion of cellular and viral membranes and release of viral genome; 3) viral genomic RNA translation into replicase; 4) viral RNA synthesis; 5) viral structural proteins are translated; 6) moved into the endoplasmic reticulum (ER); 7) then into the Golgi-ER compartment and assembly of virions; 8) virions bud from Golgi-ER compartment; and 9) leave cell via exocytic pathway (, ). Used with permission from Ref. .

Text mining of the figure suggests these Homo sapiens genes: ERVK-9, ERVK-11, ERVK-19, PPP1CA, SEMA6A, CTNNBL1, CXCL8, NAP1L1, NAPSA, ACOT8, NCKAP1, TRMO, AZI2, NAA25, TAB3, CXCL1, SOCS7, NAP1L4, PPBP, NAPSB, NCKAP5
